D-alanine biosynthesis in Coxiella burnetii (strain Dugway 5J108-111)

Class: Amino-acid biosynthesis

Sub-pathway: D-alanine from L-alanine
Step 1 of 1: Alanine racemase, gene alr (CBUD_0932), UniProt A9KFM0, EC 5.1.1.1
  L-alanine = D-alanine [RHEA:20249]
  Cofactors: pyridoxal 5'-phosphate
  Function: Catalyzes the interconversion of L-alanine and D-alanine. May also act on other amino acids.
  Evidence for the pathway: by sequence model
